Organism: Homo sapiens
Category: Metabolite Pathway / Drug Action

Compounds and other labels in the diagram
Propofol

Pathway: Propofol Drug Metabolism Action Pathway (SMP0143256, PW144924)